ZBTB5: pathway-derived functional interactions
Reactome functional interaction network. Organism: Homo sapiens.

ZBTB5 is acted on by [expression control] NFYA, NFYB, SP1.